# Esmethadone hydrochloride (USAN)
KEGG drug D12215
Also called: Dextromethadone hydrochloride

## Properties
* Formula: C21H27NO. HCl
* Exact mass: 345.1859
* Mol weight: 345.90

## Efficacy
* Antidepressant, NMDA receptor antagonist

## Pathways of the targets
* Neuroactive ligand-receptor interaction (hsa04080)
* Glutamatergic synapse (hsa04724)
* Dopaminergic synapse (hsa04728)

## Class
* Neuropsychiatric agent
* DG01498  NMDA receptor antagonist

## Classification
* Drug groups > Neuropsychiatric agent > DG01498  NMDA receptor antagonist > DG03176  Esmethadone
* Target-based classification of drugs > Ion channels > Ligand-gated ion channels > Glutamate (ionotropic), NMDA > GRIN (NMDAR)

## Comment
* Treatment of depression
* Chemical structure group: DG03176

## Cross-references
* CAS: 15284-15-8
* PubChem: 497620628
